Pentose and glucuronate interconversion in Escherichia coli O17:K52:H18 (strain UMN026 / ExPEC)

Class: Carbohydrate metabolism

Member: Altronate oxidoreductase, gene uxaB (ECUMN_1789), UniProt B7N4U6, EC 1.1.1.58
  D-altronate + NAD(+) = keto-D-tagaturonate + NADH + H(+) [RHEA:17813]
  Evidence for the pathway: by sequence model
Member: Uronate isomerase, gene uxaC (ECUMN_3576), UniProt B7ND80, EC 5.3.1.12
  D-glucuronate = D-fructuronate [RHEA:13049]
  aldehydo-D-galacturonate = keto-D-tagaturonate [RHEA:27702]
  Evidence for the pathway: by sequence model
Member: Mannonate dehydratase, gene uxuA (ECUMN_4930), UniProt B7NGX8, EC 4.2.1.8
  D-mannonate = 2-dehydro-3-deoxy-D-gluconate + H2O [RHEA:20097]
  Cofactors: Fe(2+), Mn(2+)
  Evidence for the pathway: by sequence model
